Reaction: H2O + Adenosine-5'-phosphoimidazolide <-> AMP + Imidazole (SABIO-RK)

Homo sapiens: bis(5'-adenosyl)-triphosphatase (EC 3.6.1.29), FHIT (P49789). Source: The mechanism of action of the fragile histidine triad, Fhit: isolation of a covalent adenylyl enzyme and chemical rescue of H96G-Fhit (PMID 15182206).
  - H2O + Adenosine-5'-phosphoimidazolide => Imidazole + AMP
  - H2O + Adenosine-5'-phosphoimidazolide => AMP + Imidazole; rate law Michaelis-Menten; recombinant; pH 7, 26.5 °C; kcat/Km(Adenosine-5'-phosphoimidazolide) 6.4e+05 ± 2e+04 M^-1 s^-1, kcat 4.4 ± 0.07 s^-1, Km(Adenosine-5'-phosphoimidazolide) 6.2e-06 ± 3e-07 M